tryptanthrine
Mus musculus, Comparative Toxicogenomics Database, MeSH C046243

Interactions in context:
- tryptanthrine promotes the reaction [[AHR protein binds to ARNT protein] which binds to CCL20 promoter] (PMID 26259605)
